Protein: Camk2d (calcium/calmodulin-dependent protein kinase II, delta)
Species: Mus musculus
Database: PhosphoSitePlus regulatory sites
Protein type: EC 2.7.11.17; KINASE; Kinase, protein; Protein kinase, CAMK; Protein kinase, Ser/Thr (non-receptor)
UniProt: Q6PHZ2

Modified sites with a known effect (1):
- T287 phosphorylation: SMMHRQEtVDCLKKF | process: apoptosis, induced | note: myocardial necroptosis, inflammation | PMID 26726877
